MNXR159761: NAR syn 2

Reaction: nitrite + an oxidized ferredoxin [iron-sulfur] cluster + H2O = a reduced ferredoxin [iron-sulfur] cluster + nitrate
Not balanced or not checked.
Compounds:
- nitrite (MNXM107; chebi:16301), NO2, charge -1, SMILES O=N[O-]
- an oxidized ferredoxin [iron-sulfur] cluster (MNXM178; metacycM:Oxidized-ferredoxins), Fe2S2*8, charge 2, SMILES [*][*][Fe+3]1([*][*])[S-2][Fe+3]([*][*])([*][*])[S-2]1
- H2O (WATER; mnx:WATER), H2O, charge 0, SMILES [H]O[H]
- a reduced ferredoxin [iron-sulfur] cluster (MNXM169; metacycM:Reduced-ferredoxins), Fe2S2*8, charge 1, SMILES [*][*][Fe+2]1([*][*])[S-2][Fe+3]([*][*])([*][*])[S-2]1
- nitrate (MNXM732398; chebi:17632), NO3, charge -1, SMILES O=[N+]([O-])[O-]

The same reaction in each source database:
- BiGG NAR_syn_2 (NAR syn 2): 2 H+ + Nitrate + Reduced ferredoxin = H2O H2O + Nitrite + Oxidized ferredoxin
